geranyltranstransferase (EC 2.5.1.10): catalytic mechanism

Geranyltranstransferase is a member of the Isoprenoid Synthase Type I superfamily. It catalyses the metal-dependent formation of (2E,6E)-farnesyl diphosphate from geranyl diphosphate + isopentenyl diphosphate. It is known that the residue at the fifth position before the first DDxxD motif [PMID:12135472], in this case a phenylalanine, is responsible for determining product chain length.
Reference protein: Farnesyl pyrophosphate synthase, FDPS (P08836) of Gallus gallus (Chicken)
Reaction: isopentenyl diphosphate(3-) (CHEBI:128769) + geranyl diphosphate(3-) (CHEBI:58057) => diphosphate(3-) (CHEBI:33019) + 2-trans,6-trans-farnesyl diphosphate(3-) (CHEBI:175763)

Catalytic residues:
- Asp121 (Asp121 in PDB 1fps chain A, CATH 1.10.600.10): metal ligand
- Asp257 (Asp257 in PDB 1fps chain A, CATH 1.10.600.10): metal ligand
- Asp258 (Asp258 in PDB 1fps chain A, CATH 1.10.600.10): activator
- Lys214 (Lys214 in PDB 1fps chain A, CATH 1.10.600.10): electrostatic stabiliser
- Phe112 (Phe112 in PDB 1fps chain A, CATH 1.10.600.10): steric role
- Phe253 (Phe253 in PDB 1fps chain A, CATH 1.10.600.10): steric role
- Lys71 (Lys71 in PDB 1fps chain A, CATH 1.10.600.10): electrostatic stabiliser
- Asp117 (Asp117 in PDB 1fps chain A, CATH 1.10.600.10): metal ligand
- Arg126 (Arg126 in PDB 1fps chain A, CATH 1.10.600.10): electrostatic stabiliser
- Asp188 (Asp188 in PDB 1fps chain A, CATH 1.10.600.10): electrostatic stabiliser

Mechanism proposal 1 (rating 3 of 3): The substrate undergoes heterolysis. The diphosphate product remains associated with the active site, and the cabocation is delocalised over the three terminal carbon atoms of the intermediate. The double bond of isopentenyl diphosphate adds to the terminal carbocation in an electrophilic addition. The diphosphate formed in the initial heterolysis deprotonates the carbon adjacent to the newly formed carbocation, forming a new double bond in the trans,trans-farnesyl diphosphate product.
Step 1. The substrate undergoes heterolysis. The diphosphate product remains associated with the active site, and the cabocation is delocalised over the three terminal carbon atoms of the intermediate.
Step 2. The double bond of isopentenyl diphosphate adds to the terminal carbocation in an electrophilic addition. The positive charge in the geranyl carbocation intermediate is delocalised over the three terminal carbons.
Step 3. The diphosphate formed in the initial heterolysis deprotonates the carbon adjacent to the newly formed carbocation, forming a new double bond in the trans,trans-farnesyl diphosphate product. The product of the reaction moves from the top Mg site to the bottom Mg site upon dissociation of the diphosphate product, ready for another round of elongation. The chain elongation reaction will continue until product chain has reached the residue located at the fifth position before the first DDxxD motif (Phe112 in this case)
Chemical components: overall product formed, native state of enzyme regenerated, bimolecular electrophilic addition, charge delocalisation, dephosphorylation, heterolysis, overall reactant used, proton transfer
References: Structure, mechanism and function of prenyltransferases (PMID:12135472); Intersubunit Location of the Active Site of Farnesyl Diphosphate Synthase: Reconstruction of Active Enzymes by Hybrid-Type Heteromeric Dimers of Site-Directed Mutants† (PMID:10631008); Regulation of product chain length by isoprenyl diphosphate synthases (PMID:8986756); Structural Basis for Bisphosphonate-mediated Inhibition of Isoprenoid Biosynthesis (PMID:14672944); Structural basis for the exceptional in vivo efficacy of bisphosphonate drugs. (PMID:16892359); Trinuclear Metal Clusters in Catalysis by Terpenoid Synthases. (PMID:21562622); Reaction kinetics, catalytic mechanisms, conformational changes, and inhibitor design for prenyltransferases. (PMID:19537817)
